MNXR112754: reaction in the MetaNetX namespace

Reaction: GDP (MNXM1103287) + G13059 (MNXM13354) = GDP-L-fucose (MNXM731357) + G13058 (MNXM9294)
Not balanced or not checked.
Compounds:
- GDP (MNXM1103287; keggG:G10620)
- G13059 (MNXM13354; keggG:G13059)
- GDP-L-fucose (MNXM731357; keggG:G10615)
- G13058 (MNXM9294; keggG:G13058)
EC numbers: 2.4.1.-

The same reaction in each source database:
- KEGG R09324: GDP-L-fucose + G13058 <=> GDP + G13059
